mak2
Schizosaccharomyces pombe, Gene Ontology annotations (PomBase)

Regulator gene: SPAC27E2.09, phosphorelay sensor kinase Mak2

Targets (1):
- mpr1 (SPBC725.02), histidine-containing response regulator phosphotransferase Mpr1: target of phosphorelay sensor kinase activity, direct assay, during or as part of cellular response to oxidative stress, PMID 17559414
